ARHGEF4: pathway-derived functional interactions
Reactome functional interaction network. Organism: Homo sapiens.

- ARHGEF4 acts on [activation, catalysis] RAC1.
- ARHGEF4 acts on [catalysis] CDC42, RHOA, RHOB, RHOC.
- ARHGEF4 is functionally linked, without direction, to [same complex, shared input] APC.